cytidylyl-2-hydroxyethylphosphonate methyltransferase
EC 2.1.1.308
Class: Transferases > Transferring one-carbon groups > Methyltransferases
Systematic name: S-adenosyl-L-methionine:cytidine 5'-{[hydroxy(2-hydroxyethyl)phosphonoyl]phosphate} C2-methyltransferase
Also called: Fom3; S-adenosyl-L-methionine:methylcob(III)alamin:2-hydroxyethylphosphonate methyltransferase (incorrect); 2-hydroxyethylphosphonate methyltransferase (incorrect); S-adenosyl-L-methionine:cytidine 5'-{[hydroxy(2-hydroxyethyl)phosphonoyl]phosphate} C-methyltransferase

Reaction:
* 2 S-adenosyl-L-methionine + cytidine 5'-{[hydroxy(2-hydroxyethyl)phosphonoyl]phosphate} + reduced acceptor = S-adenosyl-L-homocysteine + 5'-deoxyadenosine + L-methionine + cytidine 5'-({hydroxy[(S)-2-hydroxypropyl]phosphonoyl}phosphate) + oxidized acceptor (overall reaction)
* (1a) S-adenosyl-L-methionine + cob(I)alamin = S-adenosyl-L-homocysteine + methylcob(III)alamin
* (1b) methylcob(III)alamin + cytidine 5'-{[hydroxy(2-hydroxyethyl)phosphonoyl]phosphate} + S-adenosyl-L-methionine = cob(III)alamin + cytidine 5'-({hydroxy[(S)-2-hydroxypropyl]phosphonoyl}phosphate) + 5'-deoxyadenosine + L-methionine
* (1c) cob(III)alamin + reduced acceptor = cob(I)alamin + oxidized acceptor

Reactions in KEGG:
* S-Adenosyl-L-methionine + Cob(I)alamin <=> S-Adenosyl-L-homocysteine + Methylcobalamin (R13182)
* 2 S-Adenosyl-L-methionine + Cytidine 5'-{[hydroxy(2-hydroxyethyl)phosphonoyl]phosphate} + Reduced acceptor <=> S-Adenosyl-L-homocysteine + 5'-Deoxyadenosine + L-Methionine + Cytidine 5'-({hydroxy[(S)-2-hydroxypropyl]phosphonoyl}phosphate) + Acceptor (R12497)
* Methylcobalamin + Cytidine 5'-{[hydroxy(2-hydroxyethyl)phosphonoyl]phosphate} + S-Adenosyl-L-methionine <=> Vitamin B12 + Cytidine 5'-({hydroxy[(S)-2-hydroxypropyl]phosphonoyl}phosphate) + 5'-Deoxyadenosine + L-Methionine (R13410)
* Vitamin B12 + Reduced acceptor <=> Cob(I)alamin + Acceptor (R13183)

Substrates:
* S-adenosyl-L-methionine; cytidine 5'-{[hydroxy(2-hydroxyethyl)phosphonoyl]phosphate}; reduced acceptor; cob(I)alamin; methylcob(III)alamin; cob(III)alamin

Products:
* S-adenosyl-L-homocysteine; 5'-deoxyadenosine; L-methionine; cytidine 5'-({hydroxy[(S)-2-hydroxypropyl]phosphonoyl}phosphate); oxidized acceptor; methylcob(III)alamin; cob(III)alamin; cob(I)alamin

Pathways:
* Biosynthesis of various antibiotics (map00998)
* Metabolic pathways (map01100)
* Biosynthesis of secondary metabolites (map01110)

Comment:
* Requires cobalamin. The enzyme, isolated from the bacterium Streptomyces wedmorensis, is involved in fosfomycin biosynthesis. It is a radical S-adenosyl-L-methionine (SAM) enzyme that contains a [4Fe-4S] center and a methylcob(III)alamin cofactor. The enzyme uses two molecues of SAM for the reaction. One molecule forms a 5'-deoxyadenosyl radical, while the other is used to methylate the cobalamin cofactor. The 5'-deoxyadenosyl radical abstracts a hydrogen from the C2 position of cytidine 5'-{[(2-hydroxyethyl)phosphonoyl]phosphate} forming a free radical that reacts with the methyl group on methylcob(III)alamin at the opposite side from SAM and the [4Fe-4S] cluster with inversion of configuration to produce the (S)-isomer of the methylated product and cob(III)alamin. Both the [4Fe-4S] cluster and the cob(III)alamin need to be reduced by an unknown factor(s) before the enzyme could catalyse another cycle.

Orthologs:
* phosphonoacetaldehyde methylase (fom3, K12902)

History:
* EC 2.1.1.308 created 2014, modified 2019, modified 2024

References:
* Woodyer RD et al. New insight into the mechanism of methyl transfer during the biosynthesis of fosfomycin. Chem Commun (Camb) 359-61 (2007) PMID:17220970
* Allen KD and Wang SC. Initial characterization of Fom3 from Streptomyces wedmorensis: The methyltransferase in fosfomycin biosynthesis. Arch Biochem Biophys 543:67-73 (2014) PMID:24370735
* Sato S et al. Methylcobalamin-Dependent Radical SAM C-Methyltransferase Fom3 Recognizes Cytidylyl-2-hydroxyethylphosphonate and Catalyzes the Nonstereoselective C-Methylation in Fosfomycin Biosynthesis. Biochemistry 56:3519-3522 (2017) PMID:28678474
* Blaszczyk AJ and Booker SJ. A (Re)Discovery of the Fom3 Substrate. Biochemistry 57:891-892 (2018) PMID:29345912
* Sato S et al. C-Methylation Catalyzed by Fom3, a Cobalamin-Dependent Radical S-adenosyl-l-methionine Enzyme in Fosfomycin Biosynthesis, Proceeds with Inversion of Configuration. Biochemistry 57:4963-4966 (2018) PMID:29966085
